Pathway figure: PD-1/PD-L1 signaling pathway
Paper: Notch Signaling and PD-1/PD-L1 Interaction in Hepatocellular Carcinoma: Potentialities of Combined Therapies. Annapaola Montagner, et al. Biomolecules. 2024 Dec;14(12). PMC11674819, F2
Possible Homo sapiens genes, matched automatically to the figure's text: APC, CD86, CD28, CD80

Caption: PD-1/PD-L1 signaling pathway. (a) PD-1 and PD-L1 structures consist of an extracellular domain, a transmembrane domain, and an intracytoplasmic region (signal motifs). (b) Antigens presented by Antigen-Presenting Cells (APCs) are recognized by the T-cell receptor (TCR; first signal). The second signal is delivered when CD80 and CD86 on the APCs engage CD28 on the T cells (red arrows indicate the activation signals, black and dotted arrows represent the suppression of the activation process). (c) The first signal for T-cell activation is provided by the binding of the T-cell receptor (TCR) with the antigen (Ag) presented by the APC in the context of the Major Histocompatibility Complex (MHC). A cascade of events follows, triggering the proliferation of effector T cells. Upon antigen-mediated activation (red arrows), the PD-1 receptor is transiently expressed on T cells and interacts with Programmed death-ligand 1 (PD-L1) overexpressed on the surface of APCs or cancer cells, suppressing the immune response (black arrows). Following antigen clearance, the PD-1 levels on responding T cells decrease. Persistent antigen exposure and/or inflammation, such as in chronic infections and cancer, elicits a constitutive high and sustained PD-1 expression, which can progressively lead to “exhausted” T lymphocytes with impaired effector functions. Figure created with BioRender.com
